Pathway: ppGpp biosynthesis
Organism: Streptococcus dysgalactiae subsp. equisimilis (Streptococcus equisimilis)

Class: Purine metabolism

Sub-pathway: ppGpp from GDP
Step 1 of 1: Bifunctional (p)ppGpp synthase/hydrolase RelA, gene relA, UniProt Q54089, EC 2.7.6.5, 3.1.7.2
  GTP + ATP = guanosine 3'-diphosphate 5'-triphosphate + AMP [RHEA:22088]
  guanosine 3',5'-bis(diphosphate) + H2O = GDP + diphosphate + H(+) [RHEA:14253]
  Cofactors: Mg(2+), Mn(2+)
  Regulation: Alpha-beta methylenyl ATP, an ATP-analog inhibitor of the synthase activity also reduces the hydrolase activity about 4-fold.
  Function: In eubacteria ppGpp (guanosine 3'-diphosphate 5'-diphosphate) is a mediator of the stringent response that coordinates a variety of cellular activities in response to changes in nutritional abundance. This enzyme catalyzes both the formation of pppGpp which is then hydrolyzed to form ppGpp, and the hydrolysis of ppGpp. The enzyme does not simultaneously display both synthase and hydrolase activities. In the structure of residues 1-385 there are 2 conformations seen, the hydrolase-OFF/synthase-ON and hydrolase-ON/synthase-OFF, suggesting there is ligand-induced signal transmission between the 2 active sites.

Sub-pathway: ppGpp from GTP
Step 1 of 2: Bifunctional (p)ppGpp synthase/hydrolase RelA, gene relA, UniProt Q54089, EC 2.7.6.5, 3.1.7.2
  GTP + ATP = guanosine 3'-diphosphate 5'-triphosphate + AMP [RHEA:22088]
  guanosine 3',5'-bis(diphosphate) + H2O = GDP + diphosphate + H(+) [RHEA:14253]
  Cofactors: Mg(2+), Mn(2+)
  Regulation: Alpha-beta methylenyl ATP, an ATP-analog inhibitor of the synthase activity also reduces the hydrolase activity about 4-fold.
  Function: In eubacteria ppGpp (guanosine 3'-diphosphate 5'-diphosphate) is a mediator of the stringent response that coordinates a variety of cellular activities in response to changes in nutritional abundance. This enzyme catalyzes both the formation of pppGpp which is then hydrolyzed to form ppGpp, and the hydrolysis of ppGpp. The enzyme does not simultaneously display both synthase and hydrolase activities. In the structure of residues 1-385 there are 2 conformations seen, the hydrolase-OFF/synthase-ON and hydrolase-ON/synthase-OFF, suggesting there is ligand-induced signal transmission between the 2 active sites.
